alizapride
Rattus norvegicus, Comparative Toxicogenomics Database, MeSH C033968

Alizapride binds to protein:
- Drd2 (PMID 2901473)

Interactions in context:
- alizapride binds to and results in decreased activity of DRD2 protein (PMID 2571179, 8103596)
